A KEGG ortholog group

## Reactions catalysed
  Nogalavinone <=> 1-OH-Nogalamycinone (R09330)

## Pathways
  Biosynthesis of type II polyketide products (map01057)
  Biosynthesis of secondary metabolites (map01110)

Name of this ortholog: C-1 hydroxylase
KEGG ortholog K15945
Symbol: snoaL2

## References
  Torkkell S et al. The entire nogalamycin biosynthetic gene cluster of Streptomyces nogalater: characterization of a 20-kb DNA region and generation of hybrid structures. Mol Genet Genomics 266:276-88 (2001) doi:10.1007/s004380100554
